Sox3 (MGI:MGI:98365)
Organism: Mus musculus
Type: Gene Ontology causal activity model

Annotated activities:
- Sox3 has DNA binding [direct assay: PMID 8625802]
- Sox3 acts causally upstream of or within forebrain development (results in development of hypothalamus) [mutant phenotype: PMID 14981518]
- Sox3 acts causally upstream of or within spermatid differentiation (occurs in testis; results in acquisition of features of spermatid) [mutant phenotype: PMID 15893302]
- Sox3 acts causally upstream of or within animal organ morphogenesis [mutant phenotype: PMID 14981518]